Pathway figure: Recapitulative scheme of the suggested resveratrol signaling pathway on mitochondrial metabolism
Paper: Resveratrol Induces a Mitochondrial Complex I-dependent Increase in NADH Oxidation Responsible for Sirtuin Activation in Liver Cells. Valérie Desquiret-Dumas, et al. J Biol Chem. 2013 Dec 20;288(51):36662-36675. PMC3868777, F10
Text mining of the figure suggests these Mus musculus genes: H20, Acy1, Sirt3

Caption: Recapitulative scheme of the suggested resveratrol signaling pathway on mitochondrial metabolism. RSV directly stimulates complex I activity (1), thus turning on the mitochondrial NAD+/NADH balance toward increasing NAD+ concentration (2). This favors sirtuin activation (3), which finally enhances substrates supply to respiratory chain by both tricarboxylic acid cycle and fatty acid oxidation (4). This increase in substrate supplies to the respiratory chain leads to an increase in respiration rates (5) after resveratrol treatment.
